Complex: Cohesin complex, incomplete (Sycp1, Ss18I1, Rec8)
Species: Mus musculus
Database: CORUM
Description: Cohesin-complex proteins ensure that sister chomatids remain paired during meiosis.
Synonyms: Cohesin complex, incomplete (Sycp1, Crest, Rec8)
Functions: M phase; mitotic nuclear division; chromosome segregation; DNA binding; chromosome organization; chromosome
Purification: anti bait coimmunoprecipitation
Reference: PMID 15870106

Subunits (3):
- Rec8 (REC8 meiotic recombination protein): Meiotic recombination protein REC8 homolog
- Ss18l1 (SS18, nBAF chromatin remodeling complex subunit like 1): Calcium-responsive transactivator
- Sycp1 (synaptonemal complex protein 1): Synaptonemal complex protein 1
